Pathway figure: Recent advances in prostate development and links to prostatic diseases
Paper: Recent advances in prostate development and links to prostatic diseases. Ginny L. Powers, et al. Wiley Interdiscip Rev Syst Biol Med. ;5(2):243-256. PMC3583581, F2
Automatic matches of the figure's words to Homo sapiens gene names (unchecked): BMP7, AR, MMP2, SFRP2, SFRP1, SMO, SHH
Automatic matches of the figure's words to Mus musculus gene names (unchecked): Bmp7, Ar, Tgfbr2, Mmp2, Sfrp2, Sfrp1, Smo, Shh

Caption: Communication between the prostate mesenchymal (orange) and epithelial cells (green) is essential for normal prostate development. Here recent progress in paracrine signaling involved in prostate development is highlighted. Arrows indicate the directionality of the communication between the mesenchyme and epithelium. Pathways including the Wnt, sonic hedgehog (Shh), androgen receptor (AR), and fibroblast growth factor (FGF) pathways are critical for the normal growth, differentiation, and development of the prostate. Receptor and ligand locations in the mesenchyme and epithelium are depicted in the model. FGF 7, 13, and 14 are secreted by the mesenchyme and bind to epithelial FGFR1 and FGFR2. The FGF pathway also works the opposite direction where the UGM expresses FGFR1 and the UGE secretes FGF1. Studies using TGFβRII knockout in the epithelium or mesenchyme demonstrated that TGFβRII receptor on the UGM was important for androgen response. SFRP1 and SFRP2 are expressed in the developing UGM and activate non-canonical Wnt signaling pathways by binding to Wnt receptors such as Wnt4 that activate epithelial proliferation, . Shh secretion by the UGE to activate stromal smoothened (Smo) and patched (Ptch) is critical for normal prostate development, but this same pathway can also activate inhibitors of prostate development such as Bmp7. Notch expression in the epithelium is required for budding of the prostate epithelium, but is restricted to specific locations by mesenchymal Bmp7. This complex network of signaling between the UGM and UGE is critical normal prostate development.
